Pathway figure: Engineered Human Intervertebral Disc Model Inducing Degenerative Microglial Proinflammation
Paper: Engineered Human Intervertebral Disc Model Inducing Degenerative Microglial Proinflammation. Min-Ho Hwang, et al. Int J Mol Sci. 2022 Oct;23(20):12216. PMC9603448, F6
Automatic matches of the figure's words to Homo sapiens gene names (unchecked): CCL2, CCL5, CXCL8, CCL3, IL6

Caption: A schematic summary of the degenerative NP in vitro model and the effects of soluble factors derived from human NP cells on microglia’s chemotaxis and activation. In this study, IL-1β stimulation activates the NF-κB signaling pathway on human NP cells, which controls the expression of inflammatory and chemotactic genes encoding including TNF-α, IL6, CXCL8, CCL2, CCL3 and CCL5 via nucleus translocation of NF-κB p65 subunit. IL-1β-stimulated human NP cells show the protein production of IL-6, IL-8, CCL-2, and CCL-5. Conditioned medium containing these factors induces the recruitment and activation of microglia. Furthermore, neutralizing CCL-2 inhibits this chemotaxis effect in our microfluidic platform. Together, this pathomechanism can provide novel therapeutic target molecules for microglia-mediated neuroinflammation with LBP in IVD disease.
